Organism: Homo sapiens

Regulation collected from pathway and interaction resources:
ATM (Serine-protein kinase ATM) acts on [this gene product] [SPIKE; PMID 17525332]
MAPK1 (Mitogen-activated protein kinase 1) acts on [this gene product] [SIGNOR, iPTMnet; PMID 22028470]
AR (Androgen receptor) regulates transcription of [this gene product] [HTRIdb; PMID 20610535]
FOXP3 (Forkhead box protein P3) regulates transcription of [this gene product] [HTRIdb; PMID 20554955]
Phosphorylation at Thr691 by MAPK1 [SIGNOR; PMID 22028470]

Intercellular roles and location: intracellular, plasma membrane

Target: PDXDC1
Identifier: Q6P996
Protein name: Pyridoxal-dependent decarboxylase domain-containing protein 1